Regulog: GlcC - Rhizobiales
Species: Rhizobiales
Database: RegPrecise 3
Biological process: Glycolate utilization
Effector: Glycolate
Regulator family: GntR/Others
Regulator type: Transcription factor
Regulation mode: activator (repressor)
Genomes: Mesorhizobium loti MAFF303099 (7 genes); Rhizobium sp. NGR234 (3 genes); Brucella melitensis 16M (9 genes); Agrobacterium tumefaciens str. C58 (Cereon) (5 genes); Mesorhizobium sp. BNC1 (9 genes); Sinorhizobium meliloti 1021 (7 genes)
Most common sites: AATTGGATAAATAATTTGACCAGTT, CACTGGTAAAAGATTTTGACCAGTG, AACTGGTCAAATTATTTATCCAATT, AAGTGGACAATCGATTTGACCACTT, AAGAGGTCAATTTTTTTGACCTCTT, AAGTGGTCAAATCGATTGTCCACTT

Regulated gene orthologs, most conserved first:
- glcC (Glycolate utilization operon transcriptional activator): 6 of 6 genomes (mll6911, NGR_c03890, BMEII1066, Atu0662, Meso_0366, SMc00829)
- glcD (Glycolate dehydrogenase (EC 1.1.99.14), subunit GlcD): 5 of 6 genomes (mlr6916, BMEII1064, Atu0665, Meso_0364, SMc00832)
- glcE (Glycolate dehydrogenase (EC 1.1.99.14), FAD-binding subunit GlcE): 5 of 6 genomes (mlr6919, BMEII1063, Atu0666, Meso_0363, SMc00833)
- glcF (Glycolate dehydrogenase (EC 1.1.99.14), iron-sulfur subunit GlcF): 5 of 6 genomes (mlr6920, BMEII1061, Atu0667, Meso_0361, SMc00926)
- lldD (L-lactate dehydrogenase (EC 1.1.2.3)): 4 of 6 genomes (mll6909, NGR_c23940, BMEII0377, SMb20850)
- mlr6914 (uncharacterized conserved membrane protein): 4 of 6 genomes (mlr6914, NGR_c03900, Meso_0365, SMc00830)
- lysR (Transcriptional regulator, LysR family, in glycolate utilization operon): 3 of 6 genomes (BMEII1065, Atu0664, SMc00831)
- lldP (L-lactate permease): 1 of 6 genomes (BMEI1232)
- ykgE (L-lactate dehydrogenase, Fe-S oxidoreductase subunit YkgE): 1 of 6 genomes (Meso_0367)
- ykgF (L-lactate dehydrogenase, Iron-sulfur cluster-binding subunit YkgF): 1 of 6 genomes (Meso_0368)
- ykgG (L-lactate dehydrogenase, hypothetical protein subunit YkgG): 1 of 6 genomes (Meso_0369)
- NGR_c03940 (hypothetical protein): 1 of 6 genomes (Meso_0362)
